# RHOT1
Organism: Homo sapiens

Complexes listed under this subunit:
1. RHOT1 x2 [PDB; PDB:6d71, PDB:5ksp]